A KEGG ortholog group

[Reactions catalysed]
Protein asparagine + G00008 <=> Dolichyl diphosphate + G00009 (R05976)

[Pathways]
N-Glycan biosynthesis (map00510)
Various types of N-glycan biosynthesis (map00513)
Metabolic pathways (map01100)
Protein processing in endoplasmic reticulum (map04141)

[Modules]
N-glycosylation by oligosaccharyltransferase (M00072)

[Functional classification]
Glycosyltransferase reactions [br08203.html] > N-Acetylglucosaminyltransferase reactions

This ortholog is dolichyl-diphosphooligosaccharide---protein glycosyltransferase subunit 4.
KEGG ortholog K00730
Symbol: OST4

[Genes in model organisms]
Homo sapiens (human): OST4
Mus musculus (house mouse): Gm19774, Ost4
Drosophila melanogaster (fruit fly): CG33774
Caenorhabditis elegans (nematode): ostf-4
Saccharomyces cerevisiae (budding yeast): OST4
Arabidopsis thaliana (thale cress): AT3G09455, AT3G12587, AT5G02502
Danio rerio (zebrafish): ost4
Schizosaccharomyces pombe (fission yeast): ost4
Oryza sativa japonica (Japanese rice): OST4B, 9270645

[Cross-references]
GO: 0008250
TC: 9.B.142.3

[References]
Zubkov S et al. Structural basis for the function of a minimembrane protein subunit of yeast oligosaccharyltransferase. Proc Natl Acad Sci U S A 101:3821-6 (2004) doi:10.1073/pnas.0400512101
Ramirez AS et al. Cryo-electron microscopy structures of human oligosaccharyltransferase complexes OST-A and OST-B. Science 366:1372-1375 (2019) doi:10.1126/science.aaz3505
Dumax-Vorzet A et al. OST4 is a subunit of the mammalian oligosaccharyltransferase required for efficient N-glycosylation. J Cell Sci 126:2595-606 (2013) doi:10.1242/jcs.115410
